Pathway figure: Novel Integrative Genomics Approach for Associating GWAS Information with Intrinsic Subtypes of Breast Cancer
Paper: Novel Integrative Genomics Approach for Associating GWAS Information with Intrinsic Subtypes of Breast Cancer. Chindo Hicks, et al. Cancer Inform. 2013;12:125-142. PMC3663490, F6
Possible Homo sapiens genes, matched automatically to the figure's text: MRE11, FANCA, FANCG, FANCM, FANCC, FANCE, FANCD2, MSH2, H2AX, CCND1, ATM, BLM, BRCA2, RB1

Caption: Graphical representation of the hereditary breast cancer signaling pathway and other pathways (P53, BRCA1, ATR) involved in DNA damage and repair that are enriched for SNPs associated with increased risk of developing breast cancer.Notes: Gene symbols in red font represent genes containing SNPs associated with an increased risk of developing breast cancer. Gene symbols in black font represent novel genes not reported in GWAS. Dual ring circles indicate complex regulation involving many genes. Lines and arrows indicate direction of regulation. Biological activities are indicated in the text mapped to rectangular shapes. Information on association of individual SNP-containing genes with individual subtypes of breast cancer is provided in Table B as supplementary material.
